Compound: Septentriodine
KEGG compound C08668
Also called: Cashmiradelphine

Properties
- Formula: C37H52N2O11
- Exact mass: 700.3571
- Mol weight: 700.81

Classification
- Phytochemical compounds > Alkaloids > Alkaloids derived by amination reactions > Terpenoid alkaloids

Cross-references
- CAS: 69787-05-9
- PubChem: 10861
- ChEBI: 3450
- KNApSAcK: C00001624
- J-GLOBAL: J2.436.628F
